(7Z,10Z,13Z,16Z,19Z)-Docosapentaenoyl-CoA + H2O <=> CoA + (7Z,10Z,13Z,16Z,19Z)-Docosapentaenoic acid
KEGG reaction R08189

Equation
(7Z,10Z,13Z,16Z,19Z)-Docosapentaenoyl-CoA + H2O <=> CoA + (7Z,10Z,13Z,16Z,19Z)-Docosapentaenoic acid

Compounds
H2O (C00001, H2O)
CoA (C00010, C21H36N7O16P3S)
(7Z,10Z,13Z,16Z,19Z)-Docosapentaenoyl-CoA (C16166, C43H68N7O17P3S)
(7Z,10Z,13Z,16Z,19Z)-Docosapentaenoic acid (C16513, C22H34O2)

Substrate-product pairs
CoA / (7Z,10Z,13Z,16Z,19Z)-Docosapentaenoyl-CoA (RC00004)
(7Z,10Z,13Z,16Z,19Z)-Docosapentaenoyl-CoA / (7Z,10Z,13Z,16Z,19Z)-Docosapentaenoic acid (RC00014)

Pathways
Biosynthesis of unsaturated fatty acids (map01040)

Enzymes
(EC 3.1.2.-)
